N(7)-methylguanine-tRNA biosynthesis in Vibrio cholerae serotype O1 (strain ATCC 39541 / Classical Ogawa 395 / O395)

Class: tRNA modification

Member: tRNA (guanine-N(7)-)-methyltransferase, gene trmB (VC0395_A0005), UniProt A5F9I8, EC 2.1.1.33
  guanosine(46) in tRNA + S-adenosyl-L-methionine = N(7)-methylguanosine(46) in tRNA + S-adenosyl-L-homocysteine [RHEA:42708]
  Function: Catalyzes the formation of N(7)-methylguanine at position 46 (m7G46) in tRNA.
  Evidence for the pathway: by sequence model
